Complex: Brd4-P-TEFb complex
Species: Mus musculus
Database: CORUM
Functions: DNA-templated transcription, elongation; positive regulation of transcription, DNA-templated; nucleus; phosphorylation of RNA polymerase II C-terminal domain
Purification: yeast display; anti bait coimmunoprecipitation
Reference: PMID 16109376

Subunits (3):
- Brd4 (bromodomain containing 4): Bromodomain-containing protein 4
- Ccnt1 (cyclin T1): Cyclin-T1
- Cdk9 (cyclin dependent kinase 9): Cyclin-dependent kinase 9
